Reaction: H2O + FAD <-> AMP + Riboflavin-5-phosphate (SABIO-RK)

Arabidopsis thaliana: FAD diphosphatase (EC 3.6.1.18), NUDT23 (P93740). Source: Molecular characterization of organelle-type Nudix hydrolases in Arabidopsis (PMID 18815383).
  FAD + H2O => Riboflavin-5-phosphate + AMP; tissue leaf; cofactor Mg2+
  values for mutant without transit peptide N-terminal His-tagged, pH 8.0, 37.0 °C: Km(FAD) 9.1e-06 M, kcat(FAD) 0.08 s^-1, kcat/Km(FAD) 8400 M^-1 s^-1
Rattus norvegicus: FAD diphosphatase (EC 3.6.1.18).
  H2O + FAD => Riboflavin-5-phosphate + AMP; pH 4, 26 °C; concentration(FAD) 0 to 2e-05 M, specific enz. activity 1.633e-06 mol s^-1 g^-1, Km(FAD) 1e-06 M
Rattus norvegicus: FAD diphosphatase (EC 3.6.1.18). Source: A rat liver lysosomal membrane flavin-adenine dinucleotide phosphohydrolase: purification and characterization (PMID 2848456).
  H2O + FAD => AMP + Riboflavin-5-phosphate; tissue liver; rate law Michaelis-Menten; pH 8.5, 37 °C; concentration(FAD) 1e-05 to 0.0003 M, Km(FAD) 0.000125 M